Pathway figure: Mitophagy dysregulation and diabetic bladder microenvironment: pathological feedback loop
Paper: The Interaction Between Mitophagy Dysregulation and the Diabetic Bladder Microenvironment. Shi Li, et al. J Diabetes. 2026 Mar;18(3). PMC12966769, F3
Automatic matches of the figure's words to Mus musculus gene names (unchecked): smc, Smad3, Hif1a, Optn

Caption: Mitophagy dysregulation and diabetic bladder microenvironment: pathological feedback loop. This figure illustrates the central thesis of our research, showing the vicious cycle that drives DBD progression. The left panel depicts the deteriorating bladder microenvironment under diabetic conditions, where hyperglycemia leads to the generation of AGEs and ROS. These factors damage the urothelial barrier, induce capillary leakage via VEGF upregulation, and trigger chronic inflammation and fibrosis through pathways like TGF‐β. Simultaneously, as shown in the right panel, this hostile microenvironment directly impairs mitophagy via key defects, including suppression of the PINK1/Parkin pathway, inhibition of AMPK signaling, and failure of autophagosome–lysosome fusion. The resulting accumulation of dysfunctional mitochondria generates excessive mtROS and mtDNA. These molecules, acting as DAMPs, activate pro‐inflammatory cascades, including the NLRP3 inflammasome and cGAS‐STING pathway, as well as pro‐fibrotic signaling. Importantly, this exacerbated microenvironmental disruption further suppresses mitophagy, amplifying a self‐sustaining pathological loop. This diagram contrasts the physiological processes in Figure 1 and the intact tissue structure shown in Figure 2. ΔΨm, mitochondrial membrane potential; AGEs, advanced glycation end products; cGAMP, cyclic GMP‐AMP; DAMPs, damage‐associated molecular patterns; ECM, extracellular matrix; HIF‐1α, hypoxia‐inducible factor 1‐α; IL, interleukin; LC3, microtubule‐associated protein 1 light chain 3; mtDNA, mitochondrial DNA; mtROS, mitochondrial reactive oxygen species; NF‐κB, nuclear factor κ‐light‐chain‐enhancer of activated B cells; NOX, NADPH oxidase; P62, sequestosome 1; PINK1, PTEN‐induced kinase 1; RAGE, receptor for advanced glycation end products; ROS, reactive oxygen species; SMC, smooth muscle cell; STING, stimulator of interferon genes; TGF‐β, transforming growth factor‐β; VEGF, vascular endothelial growth factor
